Curated chemical-gene interactions, Comparative Toxicogenomics Database
Organism: Rattus norvegicus

The compound results in decreased secretion of protein:
- App (PMID 29341888)

The compound affects the activity of protein:
- Chrna4 (PMID 19047205)

The compound analog binds to protein:
- Chrna7 (PMID 17098430)

The compound binds to protein:
- Chrna7 (PMID 17218065)

The compound results in increased expression of protein:
- Srr (PMID 24012499)

Interactions in context:
- the compound inhibits the reaction [Tropisetron inhibits the reaction [3-nitropropionic acid results in decreased phosphorylation of AKT1 protein]] (PMID 38513929)
- the compound inhibits the reaction [Tropisetron inhibits the reaction [3-nitropropionic acid results in increased expression of BAX protein]] (PMID 38513929)
- the compound inhibits the reaction [Tropisetron inhibits the reaction [3-nitropropionic acid results in decreased expression of BCL2 protein]] (PMID 38513929)
- the compound inhibits the reaction [Tropisetron inhibits the reaction [3-nitropropionic acid results in increased expression of CASP3 protein]] (PMID 38513929)
- the compound inhibits the reaction [Tropisetron inhibits the reaction [Hydrogen Peroxide results in increased expression of CASP3 protein]] (PMID 26286524)
- the compound binds to and results in decreased activity of CHRNA7 protein (PMID 15523001, 15542623, 17709503)
- [the compound binds to and results in decreased activity of CHRNA7 protein] which affects the susceptibility to Nicotine (PMID 18385335)
- [the compound binds to and results in decreased activity of CHRNA7 protein] which results in decreased susceptibility to bis(12)-hupyridone (PMID 23085120)
- the compound inhibits the reaction [[3-(4-hydroxy-2-methoxybenzylidene)anabaseine co-treated with 5-hydroxyindole] results in increased activity of CHRNA7 protein] (PMID 18321476)
- the compound inhibits the reaction [Acetylcholine results in increased activity of CHRNA7 protein] (PMID 19448648)
- the compound inhibits the reaction [iodo-alpha-bungarotoxin binds to CHRNA7 protein] (PMID 19448648)
- the compound inhibits the reaction [Melitten results in increased activity of CHRNA7 protein] (PMID 19910175)
- Nicotine inhibits the reaction [the compound binds to CHRNA7 protein] (PMID 17218065)
- the compound inhibits the reaction [Tropisetron inhibits the reaction [3-nitropropionic acid results in decreased activity of HMOX1 protein]] (PMID 38513929)
- the compound inhibits the reaction [Tropisetron inhibits the reaction [3-nitropropionic acid results in increased expression of IL1B protein]] (PMID 38513929)
- the compound affects the reaction [Nicotine results in increased expression of IL1R1 mRNA] (PMID 27180639)
- the compound affects the reaction [Nicotine results in increased expression of IL1R1 protein] (PMID 27180639)
- the compound inhibits the reaction [Tropisetron inhibits the reaction [3-nitropropionic acid results in increased phosphorylation of JAK2 protein]] (PMID 38513929)
- the compound inhibits the reaction [[Nicotine co-treated with Butylhydroxybutylnitrosamine] results in increased expression of MKI67 protein] (PMID 29501575)
- the compound inhibits the reaction [Tropisetron inhibits the reaction [3-nitropropionic acid results in decreased expression of NFE2L2 protein]] (PMID 38513929)
- the compound analog inhibits the reaction [Nicotine inhibits the reaction [lipopolysaccharide, Escherichia coli O111 B4 promotes the reaction [RELA protein binds to NFKB1 protein]]] (PMID 27984197)
- the compound inhibits the reaction [Tropisetron inhibits the reaction [3-nitropropionic acid results in increased phosphorylation of RELA protein]] (PMID 38513929)
- Cycloheximide inhibits the reaction [the compound results in increased expression of SRR protein] (PMID 24012499)
- [the compound co-treated with Egtazic Acid] results in increased expression of SRR protein (PMID 24012499)
- the compound inhibits the reaction [[Nicotine co-treated with Butylhydroxybutylnitrosamine] results in increased expression of STAT3 protein modified form] (PMID 29501575)
- the compound inhibits the reaction [Nicotine results in increased expression of TACR1 mRNA] (PMID 26524655)
- the compound inhibits the reaction [Nicotine results in increased expression of TACR1 protein] (PMID 26524655)
- the compound inhibits the reaction [Tropisetron inhibits the reaction [3-nitropropionic acid results in increased expression of TNF protein]] (PMID 38513929)
- the compound inhibits the reaction [Nicotine results in increased expression of TRPV1 mRNA] (PMID 26524655)
- the compound inhibits the reaction [Nicotine results in increased expression of TRPV1 protein] (PMID 26524655)
- the compound inhibits the reaction [Nicotine inhibits the reaction [1-Methyl-4-phenylpyridinium results in decreased expression of TXN1 protein]] (PMID 28082123)
- the compound inhibits the reaction [Nicotine results in increased expression of TXN1 protein] (PMID 28082123)

Effects on cell and tissue processes:
- the compound inhibits the reaction [Tropisetron inhibits the reaction [Hydrogen Peroxide results in decreased cellular metabolic process]], in PC12 Cells (PMID 26286524)
- [the compound binds to and results in decreased activity of CHRNA7 protein] inhibits the reaction [Nicotine results in increased excitatory postsynaptic potential], in Auditory Cortex, Neurons (PMID 9763491)
- the compound inhibits the reaction [[Oxygen deficiency co-treated with Glucose deficiency] results in increased gamma-aminobutyric acid metabolic process], in CA1 Region, Hippocampal, Interneurons, GABAergic Neurons (PMID 25966616)
- the compound inhibits the reaction [Nicotine results in increased long-term synaptic potentiation], in Hippocampus, Dentate Gyrus (PMID 28395994)
- the compound inhibits the reaction [Nicotine inhibits the reaction [1-Methyl-4-phenylpyridinium results in increased negative regulation of cell population proliferation]], in PC12 Cells (PMID 28082123)
- the compound inhibits the reaction [Tropisetron inhibits the reaction [3-nitropropionic acid results in increased negative regulation of succinate dehydrogenase activity]], in Corpus Striatum (PMID 38513929)
- the compound inhibits the reaction [[Oxygen deficiency co-treated with Glucose deficiency] results in decreased plasma membrane organization], in CA1 Region, Hippocampal, Neurons (PMID 25966616)
- the compound inhibits the reaction [[Oxygen deficiency co-treated with Glucose deficiency] results in increased positive regulation of mitochondrial membrane potential], in CA1 Region, Hippocampal, Interneurons, GABAergic Neurons (PMID 25966616)
- the compound inhibits the reaction [Acetylcholine results in increased positive regulation of monoatomic ion transmembrane transport], in Ganglia, Spinal, Neurons, Cells, Cultured (PMID 11600638)
- the compound inhibits the reaction [Choline results in increased positive regulation of monoatomic ion transmembrane transport], in Ganglia, Spinal, Neurons, Cells, Cultured (PMID 11600638)
- [the compound results in decreased activity of CHRNA7 protein] inhibits the reaction [Acetylcholine results in increased positive regulation of monoatomic ion transmembrane transport], in Ganglia, Spinal, Neurons, Cells, Cultured (PMID 11600638)
- [the compound results in decreased activity of CHRNA7 protein] inhibits the reaction [Choline results in increased positive regulation of monoatomic ion transmembrane transport], in Ganglia, Spinal, Neurons, Cells, Cultured (PMID 11600638)
- the compound inhibits the reaction [Tropisetron inhibits the reaction [[3-nitropropionic acid affects response to oxidative stress] which results in increased abundance of Malondialdehyde]], in Corpus Striatum (PMID 38513929)
- the compound results in decreased response to toxic substance, in Urinary Bladder (PMID 29501575)
- [the compound results in decreased response to toxic substance] which results in decreased susceptibility to Nicotine, in Urinary Bladder (PMID 29501575)

Compound: methyllycaconitine (MeSH C054634)
